MNXR122761: reaction in the MetaNetX namespace

Reaction: harmol (MNXM11748) + an alkane (MNXM730253) = harmine (MNXM7410) + a demethylated methyl acceptor (MNXM96057)
Not balanced or not checked.

The same reaction in each source database:
- MetaCyc RXN-9320: harmol + a methylated methyl acceptor => harmine + a demethylated methyl acceptor
